Curated chemical-gene interactions, Comparative Toxicogenomics Database
Organism: Ctenopharyngodon idella

Effects on cell and tissue processes:
- the compound results in increased cellular aromatic compound metabolic process, in Hepatocytes, Cells, Cultured (PMID 15087167)

Compound: Water Pollutants, Chemical (MeSH D014874)
